acephate
Blattodea, Comparative Toxicogenomics Database, MeSH C001969

Interactions in context:
- acephate binds to and results in increased phosphorylation of and results in decreased activity of ACHE protein (PMID 2097819)
